Tcf12: innate immunity interactions
Curated in InnateDB. Organism: Mus musculus.

Tcf12 physically associates with Trac enhancer (physical association; Trac DNA). chromatin immunoprecipitation assay, thymocyte, PMID 19596981